# TPP regulon

Organism: Staphylococcus haemolyticus JCSC1435
Source: RegPrecise 3
Regulator type: RNA regulatory element
Size: 13 genes in 4 operons
Method: comparative genomics reconstruction; positions are relative to the first gene's start codon

Regulated operons:
- thiY. Element: AAAAAATCACTAGGG... at -161 (score 71). Genes: thiY (SH0246): Hydroxymethylpyrimidine ABC transporter, substrate-binding component.
- ykoE-ykoD-ykoC. Element: AAATGCACTAGGGGT... at -185 (score 77.1). Genes: ykoE (SH1880): Substrate-specific component YkoE of thiamin-regulated ECF transporter for HydroxyMethylPyrimidine; ykoD (SH1881): Duplicated ATPase component YkoD of energizing module of thiamin-regulated ECF transporter for HydroxyMethylPyrimidine; ykoC (SH1882): Transmembrane component YkoC of energizing module of thiamin-regulated ECF transporter for HydroxyMethylPyrimidine.
- tenA-thiD-thiM-thiE. Element: AATGCTACTAGGGGA... at -177 (score 84.1). Genes: tenA (SH0940): 4-amino-5-aminomethyl-2-methylpyrimidine hydrolase TenA; thiD (SH0941): Phosphomethylpyrimidine kinase (EC 2.7.4.7); thiM (SH0942): Hydroxyethylthiazole kinase (EC 2.7.1.50); thiE (SH0943): Thiamin-phosphate pyrophosphorylase (EC 2.5.1.3).
- thiE-thiO-thiS-thiG-thiF. Element: ATTTATCCACTGGAA... at -171 (score 82.1). Genes: thiE (SH0565): Thiamin-phosphate pyrophosphorylase (EC 2.5.1.3); thiO (SH0564): Glycine oxidase ThiO (EC 1.4.3.19); thiS (SH0563): Sulfur carrier protein ThiS; thiG (SH0562): Thiazole synthase; thiF (SH0561): Sulfur carrier protein adenylyltransferase ThiF.

Biological process: Thiamine biosynthesis
Effector: Thiamine pyrophosphate
Regulator family: RF00059
Regulog: TPP - Staphylococcaceae
